# long-chain-alcohol oxidase
EC 1.1.3.20
Class: Oxidoreductases > Acting on the CH-OH group of donors > With oxygen as acceptor
Systematic name: long-chain-alcohol:oxygen oxidoreductase
Also called: long-chain fatty alcohol oxidase; fatty alcohol oxidase; fatty alcohol:oxygen oxidoreductase; long-chain fatty acid oxidase

Reaction
* a long-chain alcohol + O2 = a long-chain aldehyde + H2O2

Reactions in KEGG
* 2 Long-chain alcohol + Oxygen <=> 2 Long-chain aldehyde + 2 H2O (R00041)

Substrates
* long-chain alcohol; O2

Products
* long-chain aldehyde; H2O2

Comment
* Oxidizes long-chain fatty alcohols; best substrate is dodecyl alcohol.

Orthologs
* long-chain-alcohol oxidase (FAO3, K17756): Arabidopsis AT1G03990, FAO3, AT4G19380, AT4G28570

History
* EC 1.1.3.20 created 1984, modified 2010

References
* Moreau RA and Huang AH. Oxidation of fatty alcohol in the cotyledons of jojoba seedlings. Arch Biochem Biophys 194:422-30 (1979) PMID:36040
* Moreau et al. Enzymes of wax ester catabolism in jojoba. Methods Enzymol 71:804-813 (1981)
* Cheng Q et al. Functional identification of AtFao3, a membrane bound long chain alcohol oxidase in Arabidopsis thaliana. FEBS Lett 574:62-8 (2004) PMID:15358540
* Zhao S et al. Cloning and characterization of long-chain fatty alcohol oxidase LjFAO1 in lotus japonicus. Biotechnol Prog 24:773-9 (2008) PMID:18396913
* Cheng Q et al. Candida yeast long chain fatty alcohol oxidase is a c-type haemoprotein and plays an important role in long chain fatty acid metabolism. Biochim Biophys Acta 1735:192-203 (2005) PMID:16046182
